Reaction: 4 H+ + 4 I- + O2 <-> 2 H2O + 2 Iodine (SABIO-RK)

alpha proteobacterium Q-1: laccase (EC 1.10.3.2), cotA (I4DD88), I4DD90, cotA (I4DD88). Source: Iodide oxidation by a novel multicopper oxidase from the alphaproteobacterium strain Q-1 (PMID 22447601).
  I- + O2 + H+ => Iodine + H2O; cofactor Zn2+, Cu2+; rate law Michaelis-Menten; pH 5.5, 30 °C; Km(I-) 0.00264 M, kcat/Km(I-) 1.568e+04 M^-1 s^-1, kcat 41.33 s^-1